CP: pathway-derived functional interactions
Reactome functional interaction network. Organism: Homo sapiens.

- CP acts on and is acted on by [activation, catalysis, same complex, shared input] FAM20C.
- CP is acted on by [activation] FAM20A.
- CP is functionally linked, without direction, to [same complex] SLC40A1.